Category: Cancer cell lines
Organism: Homo sapiens
Source: UniProt tissue, tissue

Members (28):
CACUL1, CDK3, COX6B2, CT45A1, CT45A2, CT45A3, CT45A5, CT45A6, CT62, CXCL14, DCAF12, DDX53, ERG28, FAM107A, LRRC26, NDOR1, NEO1, RB1CC1, SH3KBP1, SLC30A9, SPECC1, TMEM54, TULP2, TXNRD1, UBN1, WNT2B, WWOX, XAF1